Caption: Proposed signaling pathway for smooth muscle cell depolarization resulting from PKCδ-dependent membrane trafficking of TRPM4. VDCC, voltage-dependent Ca2+ channel; Vm, membrane potential; IP3R, inositol 1,4,5-trisphosphate receptor; SR, sarcoplasmic reticulum; PM, plasma membrane; VM, vesicular membrane.
Paper: Vasoconstriction resulting from dynamic membrane trafficking of TRPM4 in vascular smooth muscle cells. Rachael Crnich, et al. Am J Physiol Cell Physiol. 2010 Sep;299(3):C682-C694. PMC2944317, F8
Pathway figure: Proposed signaling pathway for smooth muscle cell depolarization resulting from PKCD-dependent membrane trafficking of TRPM4
